Automatic matches of the figure's words to Homo sapiens gene names (unchecked): MICE, LTBR, CXCL13, ICAM1, VCAM1, CXCR5, CXCR4, CCL19, CCL21, MADCAM1, CLEC1B, NFKB2, CD4, PDPN, MFGE8
Automatic matches of the figure's words to Mus musculus gene names (unchecked): Ltbr, Cxcl13, Icam1, Vcam1, Cxcr5, Cxcr4, Ccl19, Madcam1, Clec1b, Nfkb2, Cd4, Pdpn, Mfge8

Caption: FRC development is incompletely defined, but a series of crucial checkpoints have been identified.a | Lymph node anlagen specification. Retinoic acid, likely provided by adjacent neurons, is required for lymph node anlage specification of retinoic acid receptor + mesenchymal precursors at the site, which develop into CXCL13+ early LTo-committed stromal precursor cells.b | Pre-adipocyte precursors. LTβR signalling is a molecular switch that drives lymph node stromal cell development at the expense of adipocyte development. The migration of pre-adipocytes to the lymph node site is augmented by CXCR4. On arrival, these cells upregulate CXCL13 to become early LTo-committed stromal precursor cells.c | Early LTos differentiate into primed LTos when then begin to express low levels of ICAM-1 and VCAM-1. Signals involved in this differentiation step are unknown, but precursors do not require ILCs or LTβR signalling to proceed to this stage.d | The development of ICAM-1hi VCAM-1hi LTo cells requires cross talk with ILC3s via RANK and lymphotoxin signals. Rorc-/- mice, which lack ILC3s, do not develop lymph nodes. There is a partial block in lymph node development in mice lacking CXCL13, CXCR5 and IL-7R, and a complete block in CXCR5-/- CCR7-/- mice,, ,,. RANK signalling to ILC3s is a crucial checkpoint, inducing the upregulation of LTα1β2. LTβR signalling induces early lymphoid tissue organiser cells to differentiate to a mature form, and is a crucial checkpoint for lymph node development. Mice with blocks in this signalling pathway develop anlagen and early LTo cells but not lymph nodes,,.e| It is hypothesised that early FRC precursor cells develop directly from differentiated LTos, but this has not been formally demonstrated. Interactions between PDPN and CLEC2 are a crucial checkpoint for FRC development,, as Pdpn-/- and Clec1b-/- develop anlage but no lymph nodes. It is unclear exactly where this block lies, but it is prior to the development of FRC precursors. The source of CLEC2 is undefined.f | The development of mature FRCs from immature FRC precursors requires lymphotoxin signalling. Lymph nodes lacking the NF-κB2 signalling pathway (Relb-/-, Nfkb2-/- and Ikka-/- lymph nodes) are present, but hypoplastic and B cell deficient,, which indicates that the canonical NF-κB signalling pathway may partly compensate for loss of LTβR. The loss of LTβR from LTo cells at the point of CCL19 upregulation allows for the development of lymph nodes and FRC precursors, but blocks late-stage FRC development, thus identifying immediate FRC precurors. In humans and some primates, but not mice, CD4+ T cells are a crucial source of LT ligands.Abbreviations: CLEC2: c-type lectin receptor 2. FRC: fibroblastic reticular cell. ILC3s: group 3 innate lymphoid cells. LN: lymph node. LTβR: lymphotoxin beta receptor. LTos: lymphoid tissue organisers. PDPN: podoplanin.
Paper: Lymph node fibroblastic reticular cells in health and disease. Anne L. Fletcher, et al. Nat Rev Immunol. ;15(6):350-361. PMC5152733, F1
Pathway figure: Lymph node fibroblastic reticular cells in health and disease
